COL4A1 (collagen, type IV, alpha 1)
Signalling relations curated in SPIKE. Organism: Homo sapiens.

- Member of: Collagen-IV (family)
- Upstream: MIR29C inhibits (-) COL4A1 [Sengupta 2008, PMID 18390668]
- Upstream: MIR29A inhibits (-) COL4A1 by mrna stability [Du 2010, PMID 20067797]
- Interacts with: FBLN2 (IP) [PMID 16713569]; COCH [PMID 19013156]; COL16A1 [PMID 18804107]; MATN2 (IP) [PMID 16713569]